Organism: Staphylococcus aureus (strain bovine RF122 / ET3-1)

Sub-pathway: heme A from heme O
Step 1 of 1: Heme A synthase, gene ctaA (SAB0980c), UniProt Q2YX60, EC 1.17.99.9
  Fe(II)-heme o + 2 A + H2O => Fe(II)-heme a + 2 AH2 [RHEA:63388]
  Cofactors: heme b
  Location: Cell membrane; Multi-pass membrane protein
  Evidence for the pathway: by sequence model

Pathway: heme A biosynthesis (porphyrin-containing compound metabolism) in Staphylococcus aureus (strain bovine RF122 / ET3-1).
